MNXR133548: 11beta-hydroxysteroid dehydrogenase

Reaction: 7beta-hydroxycholesterol (MNXM1107833) + NADP(+) (MNXM5) = H(+) (MNXM1) + 7-oxocholesterol (MNXM735295) + NADPH (MNXM738702)
Mass and charge balanced.
Compounds:
- 7beta-hydroxycholesterol (MNXM1107833; chebi:42989), C27H46O2, charge 0, SMILES CC(C)CCC[C@@H](C)[C@H]1CC[C@H]2[C@@H]3[C@@H](O)C=C4C[C@@H](O)CC[C@]4(C)[C@H]3CC[C@]12C
- NADP(+) (MNXM5; chebi:58349), C21H25N7O17P3, charge -3, SMILES NC(=O)C1=CC=C[N+]([C@@H]2O[C@H](COP(=O)([O-])OP(=O)([O-])OC[C@H]3O[C@@H](N4C=NC5=C4N=CN=C5N)[C@H](OP(=O)([O-])[O-])[C@@H]3O)[C@@H](O)[C@H]2O)=C1
- H(+) (MNXM1; mnx:PROTON), H, charge 1, SMILES [H+]
- 7-oxocholesterol (MNXM735295; chebi:64294), C27H44O2, charge 0, SMILES CC(C)CCC[C@@H](C)[C@H]1CC[C@H]2[C@@H]3C(=O)C=C4C[C@@H](O)CC[C@]4(C)[C@H]3CC[C@]12C
- NADPH (MNXM738702; chebi:57783), C21H26N7O17P3, charge -4, SMILES NC(=O)C1=CN([C@@H]2O[C@H](COP(=O)([O-])OP(=O)([O-])OC[C@H]3O[C@@H](N4C=NC5=C4N=CN=C5N)[C@H](OP(=O)([O-])[O-])[C@@H]3O)[C@@H](O)[C@H]2O)C=CC1
EC numbers: 1.1.1.146 (11beta-hydroxysteroid dehydrogenase)

The same reaction in each source database:
- Rhea 68656: 7-oxocholesterol + NADPH + H(+) = 7beta-hydroxycholesterol + NADP(+)
- SABIO-RK 7919: H+ + NADPH + 7-Ketocholesterol = NADP+ + 7-Hydroxycholesterol
- SABIO-RK 7920: NADP+ + 7beta-Hydroxycholesterol = H+ + NADPH + 7-Ketocholesterol
